Compound: 3-Methylglutaconyl-CoA
KEGG compound C03231
Also called: trans-3-Methylglutaconyl-CoA; (E)-3-Methylglutaconyl-1-CoA

Properties:
* Formula: C27H42N7O19P3S
* Exact mass: 893.1469
* Mol weight: 893.65

Reactions:
* (S)-3-Hydroxy-3-methylglutaryl-CoA <=> 3-Methylglutaconyl-CoA + H2O (R02085, EC 4.2.1.18)
* ATP + 3-Methylcrotonyl-CoA + HCO3- <=> ADP + Orthophosphate + 3-Methylglutaconyl-CoA (R04138, EC 6.4.1.4)

Pathways:
* Valine, leucine and isoleucine degradation (map00280)
* Metabolic pathways (map01100)

Modules:
* Leucine degradation, leucine => acetoacetate + acetyl-CoA (M00036)

Classification:
* Lipids > FA  Fatty acyls > FA07 Fatty esters > FA0705 Fatty acyl CoAs

Cross-references:
* PubChem: 6102
* LIPIDMAPS: LMFA07050388
* NIKKAJI: J2.741.395A
